Organism: Saccharomyces cerevisiae S288C
EC: 5.1.3.2; 5.1.3.3

Reactions catalysed
Uridine diphosphate glucose => Uridine diphosphategalactose

Function
Mutarotase converts alpha-aldose to the beta-anomer. It is active on D-glucose, L-arabinose, D-xylose, D-galactose, maltose and lactose (By similarity).

Enzyme or complex: UDP-glucose 4-epimerase (Bifunctional protein GAL10, GAL10, UniProt P04397)